Organism: Agathobacter rectalis (strain ATCC 33656 / DSM 3377 / JCM 17463 / KCTC 5835 / VPI 0990) (Eubacterium rectale)

Sub-pathway: XMP from xanthine
Step 1 of 1: Xanthine phosphoribosyltransferase, gene xpt (EUBREC_1763), UniProt C4ZA66, EC 2.4.2.22
  XMP + diphosphate = xanthine + 5-phospho-alpha-D-ribose 1-diphosphate [RHEA:10800]
  Location: Cytoplasm
  Function: Converts the preformed base xanthine, a product of nucleic acid breakdown, to xanthosine 5'-monophosphate (XMP), so it can be reused for RNA or DNA synthesis.
  Evidence for the pathway: by sequence model

Pathway: XMP biosynthesis via salvage pathway (purine metabolism) in Agathobacter rectalis (strain ATCC 33656 / DSM 3377 / JCM 17463 / KCTC 5835 / VPI 0990) (Eubacterium rectale).
